Gtf2a2 (general transcription factor II A, 2)
Mus musculus, TRRUST v2

Content: regulatory links found by sentence-based text mining and checked by hand

Activated targets (1):
- Bglap (bone gamma carboxyglutamate protein): PMID 18171674
